Pathway figure: Schematic of androgen synthesis illustrating the classic androgen pathway (gray boxes) and the steroids of the 11-oxygenated androgen pathway (black boxes)
Paper: 11-Oxygenated C19 Steroids Are the Predominant Androgens in Polycystic Ovary Syndrome. Michael W. O’Reilly, et al. J Clin Endocrinol Metab. 2017 Mar 1;102(3):840-848. PMC5460696, F1
Text mining of the figure suggests these Homo sapiens genes: CYP17A1, CYB5A, AKR1C3, CYP11B1, HSD11B2

Caption: Schematic of androgen synthesis illustrating the classic androgen pathway (gray boxes) and the steroids of the 11-oxygenated androgen pathway (black boxes). Dotted lines relate distinct steroids to their corresponding urinary steroid metabolite. Abbreviations: 11KDHT, 11-ketodihydrotestosterone; 17OH-PREG, 17α-hydroxypregnenolone; CYB5A, cytochrome b5; CYP11B1, cytochrome P450 11β-hydroxylase; CYP17A1, cytochrome P450 17α-hydroxylase/17,-20-lyase; DHT, 5α-dihydrotestosterone; HSD11B2, 11β-hydroxysteroid dehydrogenase type 2; HSD3B, 3β-hydroxysteroid dehydrogenase; PREG, pregnenolone; SRD5A, steroid 5α-reductase; SULT2A1, sulfotransferase family 2A member 1.
